Curated chemical-gene interactions, Comparative Toxicogenomics Database
Organism: Homo sapiens

Interactions in context:
- the compound binds to and results in decreased activity of PAPSS1 protein (PMID 15065880)

Compound: Chlorates (MeSH D002704)
